In Drosophila melanogaster, the transmembrane receptor Notch binds to the ligand Delta or Serrate, resulting in cleavage of Notch, and translocation of the Notch intracellular domain (NICD) to the nucleus
Flickin' the ubiquitin switch. Duncan Edward Wright, et al. Epigenetics. 2011 Oct;6(10):1165-1175. PMC3225838, F1

In Drosophila melanogaster, the transmembrane receptor Notch binds to the ligand Delta or Serrate, resulting in cleavage of Notch, and translocation of the Notch intracellular domain (NICD) to the nucleus. NICD functions as a transcription factor that drives the activation of target genes, through an interaction with gene-bound Su(H) that results in the eviction of co-repressors (CoR) and recruitment of co-activators (CoA). The E3 ligase dBre1 is required for full-expression of Notch target genes through an unknown mechanism. Rtf1 is also required for Notch signaling and H3K4 methylation, which may be mediated through H2B ubiquitylation by dBre1. The histone chaperones ASF1 and NAP1 are required for Notch gene repression, and interact with the H3K4 demethylase LID/KDM5 and Su(H). Loss of the H2B ubiquitin protease Scrawny (Scny) induces stem cell differentiation, and this can be prevented by inhibiting Notch signaling, suggesting that Scny represses this pathway prior to differentiation.

Automatic matches of the figure's words to Drosophila melanogaster gene names (unchecked): Rtf1, scny, Cor, Coa, Nap1
